Pathway: hydrogen sulfide biosynthesis
Organism: Escherichia coli (strain B / BL21-DE3)

Class: Sulfur metabolism

Sub-pathway: hydrogen sulfide from sulfite (NADPH route)
Step 1 of 1: Sulfite reductase [NADPH] hemoprotein beta-component, gene cysI (ECBD_0966), UniProt C5W865, EC 1.8.1.2
  hydrogen sulfide + 3 NADP(+) + 3 H2O = sulfite + 3 NADPH + 4 H(+) [RHEA:13801]
  Cofactors: siroheme, [4Fe-4S] cluster
  Evidence for the pathway: by sequence model
